Organism: Shigella flexneri

Sub-pathway: ADP-L-glycero-beta-D-manno-heptose from D-glycero-beta-D-manno-heptose 7-phosphate
Step 1 of 4: Bifunctional protein HldE, gene hldE (SF3093), UniProt Q7UBI8, EC 2.7.1.167, 2.7.7.70
  D-glycero-beta-D-manno-heptose 7-phosphate + ATP = D-glycero-beta-D-manno-heptose 1,7-bisphosphate + ADP + H(+) [RHEA:27473]
  D-glycero-beta-D-manno-heptose 1-phosphate + ATP + H(+) = ADP-D-glycero-beta-D-manno-heptose + diphosphate [RHEA:27465]
  Function: Catalyzes the phosphorylation of D-glycero-D-manno-heptose 7-phosphate at the C-1 position to selectively form D-glycero-beta-D-manno-heptose-1,7-bisphosphate.
  Function: Catalyzes the ADP transfer from ATP to D-glycero-beta-D-manno-heptose 1-phosphate, yielding ADP-D-glycero-beta-D-manno-heptose.
  Evidence for the pathway: by sequence model
Step 2 of 4: D-glycero-beta-D-manno-heptose-1,7-bisphosphate 7-phosphatase, gene gmhB (SF0191), UniProt P63230, EC 3.1.3.82
  D-glycero-beta-D-manno-heptose 1,7-bisphosphate + H2O = D-glycero-beta-D-manno-heptose 1-phosphate + phosphate [RHEA:28518]
  Cofactors: Mg(2+), Zn(2+)
  Location: Cytoplasm
  Function: Converts the D-glycero-beta-D-manno-heptose 1,7-bisphosphate intermediate into D-glycero-beta-D-manno-heptose 1-phosphate by removing the phosphate group at the C-7 position.
Step 3 of 4: Bifunctional protein HldE, gene hldE (SF3093), UniProt Q7UBI8, EC 2.7.1.167, 2.7.7.70
  D-glycero-beta-D-manno-heptose 7-phosphate + ATP = D-glycero-beta-D-manno-heptose 1,7-bisphosphate + ADP + H(+) [RHEA:27473]
  D-glycero-beta-D-manno-heptose 1-phosphate + ATP + H(+) = ADP-D-glycero-beta-D-manno-heptose + diphosphate [RHEA:27465]
  Evidence for the pathway: by sequence model
Step 4 of 4: ADP-L-glycero-D-manno-heptose-6-epimerase, gene hldD (SF3659), UniProt Q83PP2, EC 5.1.3.20
  ADP-D-glycero-beta-D-manno-heptose = ADP-L-glycero-beta-D-manno-heptose [RHEA:17577]
  Cofactors: NADP(+)
  Evidence for the pathway: by sequence model

Pathway: ADP-L-glycero-beta-D-manno-heptose biosynthesis (nucleotide-sugar biosynthesis) in Shigella flexneri.
